Compound: 3alpha-Hydroxy-3-aminoacylmonobactamic acid
KEGG compound C20929

Properties:
- Formula: C3H4N2O5S(R1)(R2)

Pathways:
- Monobactam biosynthesis (map00261)
- Biosynthesis of secondary metabolites (map01110)

Comment:
- Generic compound

Cross-references:
- PubChem: 254741392
